# glutamate racemase
EC 5.1.1.3
Class: Isomerases > Racemases and epimerases > Acting on amino acids and derivatives
Systematic name: glutamate racemase

Reaction
L-glutamate = D-glutamate

Reactions in KEGG
L-Glutamate <=> D-Glutamate (R00260)

Substrates
L-glutamate

Products
D-glutamate

Pathways
D-Amino acid metabolism (map00470)
Metabolic pathways (map01100)

Comment
A pyridoxal-phosphate protein.

Orthologs
glutamate racemase (murI, K01776): E. coli murI
alanine/glutamate racemase (aar, K29026)

History
EC 5.1.1.3 created 1961

References
GLASER L. Glutamic acid racemase from Lactobacillus arabinosus. J Biol Chem 235:2095-8 (1960) PMID:13828348
